sclareol
Homo sapiens, Comparative Toxicogenomics Database, MeSH C070760

Sclareol results in decreased expression of protein:
- BCL2, BCL2L1, BIRC5, CCND1, FTH1, GPX4, SLC40A1, TFRC (PMID 37850667)
- ERCC1, FOS, JUN, SNAI1 (PMID 33164868)

Sclareol results in increased cleavage of protein:
- CASP3, CASP9, PARP1 (PMID 37850667)

Sclareol results in increased expression of protein:
- CDKN1A, CDKN2A (PMID 37850667)

Sclareol results in decreased phosphorylation of protein:
- GSK3B (PMID 33164868)

Interactions in context:
- sclareol results in decreased expression of and results in decreased phosphorylation of AKT1 protein (PMID 33164868)
- [ferrostatin-1 co-treated with sclareol] results in increased cleavage of CASP3 protein (PMID 37850667)
- [sclareol co-treated with Cisplatin] results in decreased expression of ERCC1 protein (PMID 33164868)
- [ferrostatin-1 co-treated with sclareol] results in decreased expression of GPX4 protein (PMID 37850667)

Effects on cell and tissue processes:
- sclareol results in increased apoptotic process, in A549 Cells (PMID 37850667)
- sclareol results in decreased cell chemotaxis, in A549 Cells (PMID 37850667)
- sclareol promotes the reaction [Cisplatin results in decreased cell migration], in A549 Cells (PMID 33164868)
- sclareol results in decreased cell migration, in A549 Cells (PMID 33164868)
- sclareol results in decreased cell population proliferation, in A549 Cells (PMID 37850667)
- sclareol promotes the reaction [Cisplatin results in decreased cellular metabolic process], in A549 Cells (PMID 33164868)
- sclareol results in decreased cellular metabolic process, in A549 Cells (PMID 33164868, 37850667)
- [sclareol affects mitotic cell cycle process] which results in decreased G0 to G1 transition, in A549 Cells (PMID 37850667)
- [sclareol affects mitotic cell cycle process] which results in decreased G2/M transition of mitotic cell cycle, in A549 Cells (PMID 37850667)
- [sclareol affects regulation of mitochondrial membrane potential] which results in increased membrane depolarization, in A549 Cells, Mitochondria (PMID 37850667)
- sclareol results in increased membrane depolarization, in A549 Cells, Mitochondria (PMID 37850667)
- sclareol affects mitotic cell cycle process, in A549 Cells (PMID 37850667)
- [sclareol affects mitotic cell cycle process] which results in increased mitotic S phase, in A549 Cells (PMID 37850667)
- sclareol results in increased necroptotic process, in A549 Cells (PMID 37850667)
- sclareol affects reactive oxygen species metabolic process, in A549 Cells (PMID 37850667)
- [sclareol affects reactive oxygen species metabolic process] which results in increased abundance of Reactive Oxygen Species, in A549 Cells (PMID 37850667)
- sclareol affects regulation of mitochondrial membrane potential, in A549 Cells, Mitochondria (PMID 37850667)
- sclareol results in decreased wound healing, spreading of cells, in A549 Cells (PMID 37850667)
